SynGO synapse annotation of Cript
Organism: Rattus norvegicus
Type: Gene Ontology causal activity model
Rationale: Fig.2: "Postembedding immunogold labeling for the proteins studied here" - "Gold particles coding for seven different proteins contributing to the biochemically defined NMDA receptor complex accumulated mainly over the PSD (Fig. 2)." Fig.3: "Graph shows "lateral" position of gold particles" - "Results of this procedure are given in Table3. These data reveal a laminar organization of proteins within the PSD; some (PSD-95 and NR2) lay close to the plasma membrane, others (CRIPT, GKAP, Shank, and DLC) lay markedly farther away". Experimental description: - "Material from seven male Sprague Dawley rats (Charles River, Wilmington, MA; 220-400 gm)..."

Annotated activities:
1. activity of Cript [PMID 11160391]
   occurs in: postsynaptic density, intracellular component (part of glutamatergic synapse (part of hippocampal formation)) [PMID 11160391]

Gene products: Cript